Possible Homo sapiens genes, matched automatically to the figure's text: ASL, ASS1, ASNS, HLA-DRB1, SLC7A11, GLS, CBS, PGD, G6PD
Possible Mus musculus genes, matched automatically to the figure's text: Asl, Ass1, asa, Asns, Slc7a11, Gls, Cbs, Pgd, Hk

Caption: Nutrients that frequently causing dependency in tumor cells. The major pathways and key enzymes (labeled in red) involved that modulating the dependency of discussed nutrients (labeled in purple) are summarized in the diagram. SLCs, solute carrier-type transporters; GLUTs, glucose transporters; ASS1, argininosuccinate Synthase 1; ASL, argininosuccinate lyase; ASNS, asparagine synthetase; MS, methionine synthase; CBS, cystathionine beta-synthase; PGD, phosphogluconate dehydrogenase; G6PD, glucose-6-phosphate dehydrogenase; HK, hexokinase; PHGDH, phosphoglycerate dehydrogenase; IDH, isocitrate dehydrogenase; GLS, glutaminase; TSP, transsulfuration pathway; PPP, pentose phosphate pathway; TCA cycle, the tricarboxylic acid cycle; HCys, homocysteine; NADPH, reduced nicotinamide adenine dinucleotide phosphate; G6P, glucose 6-phosphate; 3PG, 3-phosphoglycerate; 6PD, 6-phosphogluconate; Ru5P, ribulose 5-phosphate; OAA, oxaloacetate; α-KG, α-ketoglutarate.
Paper: Targeting Nutrient Dependency in Cancer Treatment. Kexin Fan, et al. Front Oncol. 2022;12:820173. PMC8846368, F1
Pathway figure: Targeting Nutrient Dependency in Cancer Treatment
